methylparaben
Mus musculus, Comparative Toxicogenomics Database, MeSH C015358

Methylparaben results in decreased expression of mRNA:
- Alpl, Bglap, Col10a1, Col2a1, Runx2, Spp1 (PMID 28527915)
- Ccna2, Ccnb1, Ccne1, Cdk2 (PMID 33358972)
- Aldh1a2, Meox1 (PMID 28927898)

Methylparaben results in increased expression of mRNA:
- Cdx1, Hoxc6, Pax3, Sp5 (PMID 28927898)
- Cebpa (PMID 28527915)

Interactions in context:
- NR3C1 protein promotes the reaction [methylparaben results in decreased expression of BGLAP mRNA] (PMID 28527915)
- PPARG protein promotes the reaction [methylparaben results in decreased expression of BGLAP mRNA] (PMID 28527915)
- NR3C1 protein results in increased susceptibility to methylparaben (PMID 28527915)
- PPARG protein results in increased susceptibility to methylparaben (PMID 28527915)

Effects on cell and tissue processes:
- methylparaben results in increased axis elongation, in Embryonic Stem Cells, Cells, Cultured (PMID 28927898)
- methylparaben results in decreased cell growth, in Embryoid Bodies (PMID 36277366)
- methylparaben results in decreased cell population proliferation, in Oviducts, Epithelial Cells, Cell Line, Transformed (PMID 33358972)
- methylparaben results in decreased cellular metabolic process, in Embryonic Stem Cells, Cell Line (PMID 36277366)
- methylparaben results in decreased cellular metabolic process, in 3T3 Cells (PMID 36277366)
- methylparaben results in decreased cellular metabolic process, in Embryoid Bodies (PMID 36277366)
- methylparaben affects embryonic morphogenesis, in Embryonic Stem Cells, Cells, Cultured (PMID 28927898)
- methylparaben results in increased fat cell differentiation, in 3T3 Cells (PMID 24155963)
- methylparaben affects mitotic cell cycle process, in Oviducts, Epithelial Cells, Cell Line, Transformed (PMID 33358972)
- [methylparaben affects mitotic cell cycle process] which results in decreased mitotic S phase, in Oviducts, Epithelial Cells, Cell Line, Transformed (PMID 33358972)
- methylparaben inhibits the reaction [BMP2 protein results in increased positive regulation of chondrocyte differentiation], in Mesenchymal Stem Cells, Cell Line, Tumor (PMID 28527915)
- methylparaben promotes the reaction [[1-Methyl-3-isobutylxanthine co-treated with INS protein co-treated with Dexamethasone] results in increased positive regulation of fat cell differentiation], in Mesenchymal Stem Cells, Cell Line, Tumor (PMID 28527915)
- methylparaben inhibits the reaction [BMP7 protein results in increased positive regulation of osteoblast differentiation], in Mesenchymal Stem Cells, Cell Line, Tumor (PMID 28527915)
- NR3C1 protein promotes the reaction [methylparaben inhibits the reaction [BMP7 protein results in increased positive regulation of osteoblast differentiation]], in Mesenchymal Stem Cells, Cell Line, Tumor (PMID 28527915)
- PPARG protein promotes the reaction [methylparaben inhibits the reaction [BMP7 protein results in increased positive regulation of osteoblast differentiation]], in Mesenchymal Stem Cells, Cell Line, Tumor (PMID 28527915)
